RPN1: pathway-derived functional interactions
Reactome functional interaction network. Organism: Homo sapiens.

- RPN1 is acted on by [catalysis] SEC11A, SEC11C, SPCS1, SPCS2, SPCS3.
- RPN1 is functionally linked, without direction, to [same complex, shared input] FAU, RPL10, RPL10A, RPL11, RPL12, RPL13, RPL13A, RPL14, RPL15, RPL17, RPL18, RPL18A, RPL19, RPL21, RPL22, RPL23, RPL23A, RPL24, RPL26, RPL27, RPL27A, RPL28, RPL29, RPL3, RPL30, RPL31, RPL32, RPL34, RPL35, RPL35A, RPL36, RPL36A, RPL37, RPL37A, RPL38, RPL39, RPL4, RPL41, RPL5, RPL6, RPL7, RPL7A, RPL8, RPL9, RPLP0, RPLP1, RPLP2, RPS10, RPS11, RPS12, RPS13, RPS14, RPS15, RPS15A, RPS16, RPS17, RPS18, RPS19, RPS2, RPS20, RPS21, RPS23, RPS24, RPS25, RPS26, RPS27, RPS27A, RPS28, RPS29, RPS3, RPS3A, RPS4X, RPS4Y1, RPS5, RPS6, RPS7, RPS8, RPS9, RPSA, UBA52.
- RPN1 is functionally linked, without direction, to [same complex] DAD1, DDOST, MAGT1, OST4, OSTC, RPN2, SEC61B, SEC61G, SSR1, SSR2, SSR3, SSR4, STT3A, STT3B, TMEM258, TRAM1, TUSC3.
- RPN1 is functionally linked, without direction, to [shared input] SRP14, SRP19, SRP54, SRP68, SRP72, SRP9, SRPRA, SRPRB.